Category: Other GPCR orphans
Organism: Homo sapiens
Source: GPCRdb, subfamily

Members (6):
GPR107, GPR137, GPR143, GPR157, TMEM116, TPRA1